Relations of Homo sapiens PABPC5-AS1 in Comparative Toxicogenomics Database, through Pathway Commons

PABPC5-AS1 is affected by doxorubicin [PMID 29803840]; propanal [PMID 26079696]; propofol [PMID 35238236].